A KEGG ortholog group

## Reactions catalysed
  UDP-D-galactose + Lactosylceramide <=> UDP + Globotriaosylceramide (R05960)
  UDP-D-galactose + Paragloboside <=> UDP + IV4Gala-nLc4-Cer (R11375)
  UDP-D-galactose + Globoside <=> UDP + IV4-alpha-Gal-Gb4Cer (R11376)
  UDP-D-galactose + NORint <=> UDP + NOR2 antigen (R11377)

## Pathways
  Glycosphingolipid biosynthesis - lacto and neolacto series (map00601)
  Glycosphingolipid biosynthesis - globo and isoglobo series (map00603)
  Metabolic pathways (map01100)

## Modules
  Glycosphingolipid biosynthesis, globo-series, LacCer => Gb4Cer (M00068)

## Functional classification
  KEGG Orthology (KO) > Brite Hierarchies > Protein families: metabolism > Glycosyltransferases
  Enzymes > 2. Transferases > 2.4  Glycosyltransferases > 2.4.1  Hexosyltransferases > 2.4.1.228  this ortholog
  Glycosyltransferases > Glycan extension > P blood group
  Glycosyltransferase reactions [br08203.html] > Galactosyltransferase reactions

This ortholog is lactosylceramide 4-alpha-galactosyltransferase.
KEGG ortholog K01988
Symbol: A4GALT
EC: 2.4.1.228

## Genes in model organisms
  Homo sapiens (human): A4GALT
  Mus musculus (house mouse): A4galt
  Drosophila melanogaster (fruit fly): alpha4GT1, alpha4GT2
  Arabidopsis thaliana (thale cress): AT1G61050, AT2G38150, AT2G38152, AT3G09020, AT5G01250
  Rattus norvegicus (rat): A4galt
  Oryza sativa japonica (Japanese rice): 4336475

## Cross-references
  GO: 0050512
  CAZy: GT32

## References
  Kojima Y et al. Molecular cloning of globotriaosylceramide/CD77 synthase, aglycosyltransferase that initiates the synthesis of globo seriesglycosphingolipids. J Biol Chem 275:15152-6 (2000) doi:10.1074/jbc.M909620199
